Pathway: glycine biosynthesis
Organism: Methanocaldococcus jannaschii (strain ATCC 43067 / DSM 2661 / JAL-1 / JCM 10045 / NBRC 100440) (Methanococcus jannaschii)

Class: Amino-acid biosynthesis

Sub-pathway: glycine from L-serine
Step 1 of 1: Serine hydroxymethyltransferase, gene glyA (MJ1597), UniProt Q58992, EC 2.1.2.-, 4.1.2.49
  5,10-methylenetetrahydromethanopterin + glycine + H2O = 5,6,7,8-tetrahydromethanopterin + L-serine [RHEA:47104] PMID:12902326
  L-allo-threonine = acetaldehyde + glycine [RHEA:26209]
  Cofactors: pyridoxal 5'-phosphate
  Location: Cytoplasm
  Evidence for the pathway: by sequence model
